Cancer Preventive and Therapeutic Potential of Banana and Its Bioactive Constituents: A Systematic, Comprehensive, and Mechanistic Review
Cancer Preventive and Therapeutic Potential of Banana and Its Bioactive Constituents: A Systematic, Comprehensive, and Mechanistic Review. Arijit Mondal, et al. Front Oncol. 2021;11:697143. PMC8294041, F8

Representation of apoptotic effects of banana extracts and its bioactive phytoconstituents. Under the apoptotic effects, banana extracts and its bioactive phytoconstituent can induce the expression of Bax, caspase-3, caspase-9, cleaved PARP and block the expression of Bcl-2. It also regulates the MAPK/ERK1/2 signaling pathway, PI3K-Aktsignaling pathway, in which the expressional levels of p-ERK1/2, ATF3, and ATF3 are modulated.

Possible Homo sapiens genes, matched automatically to the figure's text: EGF, ATF3, GRB2, EGFR, EGR1, MITF, BAX
